toluene degradation to 2-hydroxypentadienoate I (via o-cresol)

Organisms with evidence: Burkholderia cepacia, Ralstonia pickettii, Pseudomonas putida F1
Source: MetaCyc
The source copy stores no step order; order and directions below are inferred from shared metabolites.

Reaction steps:
1. H+ + toluene + oxygen + NADH => 2-methylphenol + H2O + NAD+ (EC 1.14.13.243; TOLUENE-2-MONOOXYGENASE-RXN)
   enzyme: toluene ortho-monooxygenase [Burkholderia cepacia], encoded by tomA4 (Q9ANX1) + tomA1 (Q9ANX4) + tomA3 (Q8VSV8) + tomA5 (Q9ANX0) + tomA2 (Q9ANX3); cofactors: FAD
2. H+ + 2-methylphenol + NADH + oxygen => 3-methylcatechol + NAD+ + H2O (EC 1.14.13.243; O-CRESOL-METHYLCATECHOL-RXN)
   enzyme: 2-methylphenol 6-monooxygenase [Burkholderia cepacia], encoded by tomA4 (Q9ANX1) + tomA1 (Q9ANX4) + tomA3 (Q8VSV8) + tomA5 (Q9ANX0) + tomA2 (Q9ANX3); cofactors: a [2Fe-2S] iron-sulfur cluster, FAD
3. 3-methylcatechol + oxygen => (2Z,4E)-2-hydroxy-6-oxohepta-2,4-dienoate + H+ (EC 1.13.11.2; CATECHOL-2-3-DIOXYGENASE-RXN)
   enzyme: catechol 2,3-dioxygenase [Ralstonia pickettii], encoded by tbuE (Q59220)
   enzyme: 3-methylcatechol 2,3-dioxygenase [Pseudomonas putida], encoded by todE (Pput_2876)
   enzyme: catechol 2,3-dioxygenase, gene not recorded
   enzyme: 3-methylcatechol 2,3-dioxygenase, gene not recorded
   enzyme: Methylcatechol 2,3-dioxygenase [Burkholderia cepacia], encoded by tomB
4. (2Z,4E)-2-hydroxy-6-oxohepta-2,4-dienoate + H2O => (2Z)-2-hydroxypenta-2,4-dienoate + H+ + acetate (EC 3.7.1.25; 2-OH-6-OXOHEPTA-2-4-DIENOATE-HYDR-RXN)
   enzyme: 2-hydroxy-6-oxohepta-2,4-dienoate hydrolase, gene not recorded (protein 2-hydroxy-6-oxohepta-2,4-dienoate hydrolase subunit)
   enzyme: 2-hydroxy-6-oxohepta-2,4-dienoate hydrolase [Pseudomonas putida], encoded by todF (Pput_2882)

Genes (9): tomA4, tomA1, tomA3, tomA5, tomA2, tbuE, todE, tomB, todF

Identifier: TOLUENE-DEG-2-OH-PWY
Synonyms: toluene degradation via 2-hydroxytoluene
Pathway class: Toluene Degradation
Part of: toluene degradation I (aerobic) (via o-cresol); superpathway of aerobic toluene degradation
Expected taxonomic range: Pseudomonadota
